Ligand: L-Carnitine
Organism: Mus musculus

Receptors in cell-cell communication lists:
- Slc22a21 (Solute carrier family 22 member 21): listed by MEBOCOST; metabolite transporter
- Slc22a5 (Organic cation/carnitine transporter 2): listed by MEBOCOST; metabolite transporter